Dimercaprol
Bos taurus, Comparative Toxicogenomics Database, MeSH D004112

Interactions in context:
- [arsenite co-treated with Dimercaprol] results in decreased activity of DMAC2L protein (PMID 6116711)
- dithiol inhibits the reaction [[arsenite co-treated with Dimercaprol] results in decreased activity of DMAC2L protein] (PMID 6116711)
- [PNP protein co-treated with Dimercaprol co-treated with Inosine] results in increased reduction of arsenic acid (PMID 12388830)
